Ortholog: DNA repair protein RecN (Recombination protein N)
KEGG ortholog K03631
Symbol: recN

[Pathways]
Homologous recombination (map03440)

[Functional classification]
KEGG Orthology (KO) > Brite Hierarchies > Protein families: genetic information processing > DNA repair and recombination proteins
DNA repair and recombination proteins > Prokaryotic type > DSBR (double strand breaks repair) > HR (homologous recombination) > RecFOR pathway proteins
DNA repair and recombination proteins > Prokaryotic type > TLS (translesion DNA synthesis) factors > Other SOS response factors

[Genes in model organisms]
Escherichia coli K-12 MG1655: recN
Bacillus subtilis subsp. subtilis 168: recN
Mycobacterium tuberculosis H37Rv: recN
Pseudomonas aeruginosa PAO1: recN
Synechocystis sp. PCC 6803: recN

[Cross-references]
COG: COG0497

[References]
Reyes ED et al. RecN is a cohesin-like protein that stimulates intermolecular DNA interactions in vitro. J Biol Chem 285:16521-9 (2010) doi:10.1074/jbc.M110.119164
